Sodium Chloride
Cyprinus carpio, Comparative Toxicogenomics Database, MeSH D012965

Interactions in context:
- [Sodium Chloride co-treated with Sodium Bicarbonate] results in decreased phosphorylation of GABRB3 protein (PMID 28964900)

Effects on cell and tissue processes:
- Phenol affects the reaction [[Sodium Chloride co-treated with Sodium Bicarbonate] results in increased ATP hydrolysis activity], in Brain, Cell Membrane (PMID 28964900)
- [Sodium Chloride co-treated with Sodium Bicarbonate] results in increased ATP hydrolysis activity, in Brain, Cell Membrane (PMID 28964900)
- Sodium Chloride results in increased ATP hydrolysis activity, in Brain, Cell Membrane (PMID 28964900)
